Pathway figure: Multi-omics analysis was performed to understand microbiota and metabolite community changes in the athletes
Paper: A Lactobacillus consortium provides insights into the sleep-exercise-microbiome nexus in proof of concept studies of elite athletes and in the general population. Tindaro Bongiovanni, et al. Microbiome. 2025;13(NA). PMC11697739, F5

Caption: A multi-omics analysis was performed to understand microbiota and metabolite community changes in the athletes. Metabolites that changed with probiotic use but not placebo were identified. a The SparCC algorithm was used in a correlational analysis of taxa, pathways, and metabolites that changed over time. In this way, we identified a list of taxa, pathways, and metabolites that correlate with each other. b) A biosynthetic pathway approach was used to understand how the different correlating taxa, pathways, and metabolites were related, and a cluster was identified that was associated with menaquinone production and reduced oxidative stress. Nicotinic / picolinic acid is a biosynthetic product of tryptophan. In our data, we found significant correlations between nicotinic / picolinic acid and menaquinol biosynthesis and arginine / ornithine degradation. Arginine / ornithine is metabolized into menaquinol and nitric oxide with citrulline as a byproduct. Menaquinol is converted into menaquinone (vitamin K) and nitrous oxide (N2O) Citrulline can be converted back to ornithine to continue this process. The Bacteroides genus and some Eubacterium species are known producers of menaquinones
